superpathway of pyrimidine nucleobases salvage

Organism: Escherichia coli K-12 MG1655
Source: EcoCyc 27.1

Identifier: PWY-7208
Pathway class: Pyrimidine Nucleotides Salvage
Sub-pathways: pyrimidine nucleobases salvage I; UTP and CTP de novo biosynthesis
Linked pathways: uracil -> transport

Steps:
[pyrimidine nucleobases salvage I]
1. 5-phospho-α-D-ribose 1-diphosphate + uracil => diphosphate + UMP (EC 2.4.2.9; URACIL-PRIBOSYLTRANS-RXN)
   enzyme: uracil phosphoribosyltransferase, encoded by upp (b2498); cofactors: Mg2+; activated by GTP, ppGpp; inhibited by 5-fluorouracil (competitive), a uridine nucleotide; Km 5-phospho-α-D-ribose 1-diphosphate 73 µM, uracil 0.63 µM, uracil 7 µM, 5-phospho-α-D-ribose 1-diphosphate 300 µM; evidence: experimental, PMID 3513846, 8856065. Note: GTP lowered the Km and increased the Vmax for PRPP in a pH-dependent manner, but did not affect the Km for uracil [PMID 3513846]. However, [PMID 8856065] found that GTP lowered the Km for PRPP, but the Vmax was not affected.
[UTP and CTP de novo biosynthesis]
2. ATP + UMP => ADP + UDP (EC 2.7.4.22, 2.7.4.14; RXN-12002)
   enzyme: UMP kinase, encoded by pyrH (b0171); activated by GTP (allosteric); inhibited by UTP (competitive); Km UMP 50 µM, ATP 120 µM; evidence: experimental, PMID 7711027, 9457846, 15857829, 18945668, 19071117. Note: Enzymatic activity in the reverse direction is low in vitro (3 U/mg vs. 155 U/mg in the forward direction) [PMID 7711027].
3. UDP + ATP => UTP + ADP (EC 2.7.4.6; UDPKIN-RXN)
   enzyme: UDP kinase, encoded by ndk (b2518); evidence: experimental, PMID 214126
   enzyme: UDP kinase, encoded by adk (b0474); inhibited by AMP; evidence: experimental, PMID 8650159
4. ATP + UTP + L-glutamine + H2O => 2 H+ + ADP + phosphate + CTP + L-glutamate (EC 6.3.4.2; CTPSYN-RXN)
   enzyme: CTP synthetase, encoded by pyrG (b2780); cofactors: Mg2+; activated by GTP (allosteric); inhibited by L-glutamate-5-semialdehyde (mixed), 2-thiouridine 5'-triphosphate (competitive), CTP (competitive), NADPH, gemcitabine 5'-triphosphate (competitive), GTP (allosteric), NADH, thiourea dioxide (irreversible), L-glutamate-5-semialdehyde; Km ammonia 2000 µM, L-glutamine 300 µM, L-glutamine 320 µM, ammonia 2080 µM, L-glutamine 240 µM, ammonia 1700 µM, ammonia 2150 µM, ammonia 27000 µM, L-glutamine 354 µM, ATP 116 µM, UTP 71 µM, L-glutamine 170 µM; kcat ammonia 13 /s, L-glutamine 6.6 /s, ammonia 9.4 /s, L-glutamine 5.4 /s, ammonia 7.8 /s, ammonia 9.5 /s, UTP 5.1 /s, ATP 12.8 /s, L-glutamine 6.1 /s, UTP 5 /s, UTP 13.7 /s; evidence: experimental, PMID 2933396, 2532543, 6751817, 3514618, 3298209, 1303749, 7779798, 11336655, 12383057, 12752439, 15158730, 15511226, 16216072, 16427816, 18003612, 25030911, 8385490, 27571563, 27643605, 29501573. Note: Early assays of the enzymatic activity (e.g. [PMID 13367044, 13692169, 4862983, 5256410, 5411547, 4940761, 4940762, 4550559, 4550560, 6349684]) were performed with enzyme purified from E. coli B.  Kinetic parameters of the enzyme differ depending on the presence or absence of GTP. Parameters measured in the presence of 0.2 mM GTP are shown here [PMID 2532543]. It was later shown that GTP begins to act as an allosteric inhibitor at concentrations above 0.15 mM, inhibiting both glutamine- and ammonia-dependent CTP synthesis, but not the intrinsic glutaminase activity [PMID 15158730]. Kinetic constants, including Hill coefficients and EC/IC50 for CTP and GTP, have been measured using an optimized assay [PMID 27571563].

Genes (5): upp, pyrH, ndk, adk, pyrG
